Equation: guanosine(1405) in 16S rRNA + S-adenosyl-L-methionine = N(7)-methylguanosine(1405) in 16S rRNA + S-adenosyl-L-homocysteine
Left side:
- guanosine(1405) in 16S rRNA: GENERIC:10225; reactive part GMP residue (CHEBI:74269, position 1405)
- S-adenosyl-L-methionine [S-adenosyl-L-methionine zwitterion]: CHEBI:59789; formula C15H23N6O5S, charge 1; SMILES C[S+](CC[C@H]([NH3+])C(=O)[O-])C[C@H]1O[C@@H](n2cnc3c(N)ncnc32)[C@H](O)[C@@H]1O
Right side:
- N(7)-methylguanosine(1405) in 16S rRNA: GENERIC:10226; reactive part N(7)-methylguanosine 5'-phosphate residue (CHEBI:74480, position 1405)
- S-adenosyl-L-homocysteine [S-adenosyl-L-homocysteine zwitterion]: CHEBI:57856; formula C14H20N6O5S, charge 0; SMILES Nc1ncnc2c1ncn2[C@@H]1O[C@H](CSCC[C@H]([NH3+])C(=O)[O-])[C@@H](O)[C@H]1O
Reaction SMILES (left to right): *O[C@H]1[C@@H](O)[C@H](N2C=NC3=C2N=C(N)NC3=O)O[C@@H]1COP(*)(=O)[O-].C[S+](CC[C@H]([NH3+])C(=O)[O-])C[C@H]1O[C@@H](N2C=NC3=C2N=CN=C3N)[C@H](O)[C@@H]1O>>*O[C@H]1[C@@H](O)[C@H](N2C=[N+](C)C3=C2N=C(N)NC3=O)O[C@@H]1COP(*)(=O)[O-].NC1=NC=NC2=C1N=CN2[C@@H]1O[C@H](CSCC[C@H]([NH3+])C(=O)[O-])[C@@H](O)[C@H]1O
Status: approved, chemically balanced.
Specific form of: a guanosine in RNA + S-adenosyl-L-methionine = an N(7)-methylguanosine in RNA + S-adenosyl-L-homocysteine (RHEA:60164)

Enzymes curated in Swiss-Prot (7 proteins, 7 organisms):
- Frankia casuarinae (strain DSM 45818 / CECT 9043 / HFP020203 / CcI3): Krm (Q2J7L5; experimental; PMID:19589804)
- Micromonospora echinospora (Micromonospora purpurea): grm (P24618; experimental; PMID:19589804)
- Micromonospora zionensis: sgm (Q7M0R2; experimental; PMID:19589804)
- Proteus mirabilis: rmtC (Q33DX5; experimental; PMID:20722735)
- Micromonospora olivasterospora: fmrO (Q08325)
- Micromonospora rosea: grm (P24619)
- Serratia marcescens: rmtB (Q76G15)

Literature: PMID:18586937, PMID:20194115

Enzyme classification: EC 2.1.1.179, 16S rRNA (guanine(1405)-N(7))-methyltransferase
Cross-references: MetaCyc RXN-11594
Rhea entry RHEA:42772.
